Air Pollutants
Macaca mulatta, Comparative Toxicogenomics Database, MeSH D000393

Interactions in context:
- [Air Pollutants results in increased abundance of Particulate Matter] which results in decreased expression of ATP5PD mRNA (PMID 38130933)
- [Air Pollutants results in increased abundance of Particulate Matter] which results in increased expression of BAX mRNA (PMID 38130933)
- [Air Pollutants results in increased abundance of Particulate Matter] which results in increased expression of CASP3 mRNA (PMID 38130933)
- [Air Pollutants results in increased abundance of Particulate Matter] which results in increased expression of CAT mRNA (PMID 38130933)
- [Air Pollutants results in increased abundance of Particulate Matter] which results in decreased expression of CTSB protein (PMID 38130933)
- [Air Pollutants results in increased abundance of Particulate Matter] which results in increased expression of CYCS mRNA (PMID 38130933)
- [Air Pollutants co-treated with Ozone] results in increased expression of GCLC mRNA (PMID 21131400)
- [Air Pollutants results in increased abundance of Particulate Matter] which results in increased expression of GPX1 mRNA (PMID 38130933)
- [Air Pollutants results in increased abundance of Particulate Matter] which results in increased expression of GPX3 mRNA (PMID 38130933)
- [Air Pollutants results in increased abundance of Particulate Matter] which results in decreased expression of NDUFA1 mRNA (PMID 38130933)
- [Air Pollutants results in increased abundance of Particulate Matter] which results in decreased expression of NDUFA2 mRNA (PMID 38130933)
- [Air Pollutants results in increased abundance of Particulate Matter] which results in decreased expression of NDUFC2 mRNA (PMID 38130933)
- [Air Pollutants results in increased abundance of Particulate Matter] which results in decreased expression of NDUFS4 mRNA (PMID 38130933)
- [Air Pollutants results in increased abundance of Particulate Matter] which results in increased expression of TP53 mRNA (PMID 38130933)

Effects on cell and tissue processes:
- [Air Pollutants results in increased abundance of Particulate Matter] which results in increased apoptotic process, in Fibroblasts, Cells, Cultured (PMID 38130933)
- [Air Pollutants results in increased abundance of Particulate Matter] which results in decreased cellular metabolic process, in Fibroblasts, Cells, Cultured (PMID 38130933)
- [Air Pollutants results in increased abundance of Particulate Matter] which results in increased detection of oxidative stress, in Fibroblasts, Cells, Cultured (PMID 38130933)
- [[Air Pollutants results in increased abundance of Particulate Matter] which results in increased detection of oxidative stress] which results in increased abundance of Reactive Oxygen Species, in Fibroblasts, Cells, Cultured (PMID 38130933)
- [Air Pollutants results in increased abundance of Particulate Matter] which affects glutathione metabolic process, in Fibroblasts, Cells, Cultured (PMID 38130933)
- [[Air Pollutants results in increased abundance of Particulate Matter] which affects glutathione metabolic process] which results in decreased abundance of Glutathione, in Fibroblasts, Cells, Cultured (PMID 38130933)
- [Air Pollutants results in increased abundance of Particulate Matter] which affects regulation of mitochondrial membrane potential, in Fibroblasts, Cells, Cultured, Mitochondria (PMID 38130933)
